Acetylcysteine (part 11 of 23)
Homo sapiens, Comparative Toxicogenomics Database, MeSH D000111

- Acetylcysteine inhibits the reaction [[manganese chloride results in increased abundance of Manganese] which results in decreased expression of SLC1A2 mRNA] (PMID 34310962)
- Acetylcysteine inhibits the reaction [[manganese chloride results in increased abundance of Manganese] which results in decreased expression of SLC1A2 protein] (PMID 34310962)
- Acetylcysteine inhibits the reaction [sodium arsenite results in decreased expression of SLC22A17 mRNA] (PMID 31004932)
- Acetylcysteine inhibits the reaction [Mercury results in decreased activity of SLC22A4 protein] (PMID 25490951)
- Acetylcysteine inhibits the reaction [methylmercuric chloride results in decreased activity of SLC22A4 protein] (PMID 25490951)
- adipic acid inhibits the reaction [SLC22A6 protein results in increased susceptibility to [mercuric oxide co-treated with Acetylcysteine]] (PMID 12606766)
- Glutarates inhibits the reaction [SLC22A6 protein results in increased uptake of [mercuric oxide co-treated with Acetylcysteine]] (PMID 12606766)
- Ketoglutaric Acids inhibits the reaction [SLC22A6 protein results in increased susceptibility to [mercuric oxide co-treated with Acetylcysteine]] (PMID 12606766)
- p-Aminohippuric Acid inhibits the reaction [SLC22A6 protein results in increased susceptibility to [mercuric oxide co-treated with Acetylcysteine]] (PMID 12606766)
- Probenecid inhibits the reaction [SLC22A6 protein results in increased susceptibility to [mercuric oxide co-treated with Acetylcysteine]] (PMID 12606766)
- Probenecid inhibits the reaction [SLC22A6 protein results in increased uptake of [mercuric oxide co-treated with Acetylcysteine]] (PMID 12606766)
- SLC22A6 protein results in increased susceptibility to [mercuric oxide co-treated with Acetylcysteine] (PMID 12606766)
- SLC22A6 protein results in increased transport of [Acetylcysteine co-treated with Mercury] (PMID 15908511)
- SLC22A6 protein results in increased transport of [Acetylcysteine co-treated with Methylmercury Compounds] (PMID 15908511)
- SLC22A6 protein results in increased uptake of [mercuric oxide co-treated with Acetylcysteine] (PMID 12606766)
- Acetylcysteine inhibits the reaction [Mercuric Chloride results in decreased activity of SLC25A20 protein] (PMID 25849418)
- Acetylcysteine inhibits the reaction [methylmercuric chloride results in decreased activity of SLC25A20 protein] (PMID 25849418)
- Acetylcysteine inhibits the reaction [2,3',4,4',5-pentachlorobiphenyl results in increased expression of SLC2A1 mRNA] (PMID 30821169, 31251971)
- Acetylcysteine inhibits the reaction [2,4,5,2',4',5'-hexachlorobiphenyl results in increased expression of SLC2A1 mRNA] (PMID 30821169)
- Acetylcysteine inhibits the reaction [3,4,5,3',4'-pentachlorobiphenyl results in increased expression of SLC2A1 mRNA] (PMID 30821169)
- Acetylcysteine inhibits the reaction [DDT results in increased expression of SLC2A1 mRNA] (PMID 31724279)
- Acetylcysteine inhibits the reaction [icaritin results in decreased expression of SLC2A1 protein] (PMID 38431053)
- Acetylcysteine inhibits the reaction [Pyruvaldehyde affects the localization of SLC2A2 protein] (PMID 22917016)
- Acetylcysteine inhibits the reaction [epigallocatechin gallate results in increased expression of SLC2A3 mRNA] (PMID 31857147)
- Acetylcysteine inhibits the reaction [epigallocatechin gallate results in increased expression of SLC2A3 protein] (PMID 31857147)
- Acetylcysteine inhibits the reaction [elesclomol results in increased expression of SLC30A1 mRNA] (PMID 18723479)
- Acetylcysteine inhibits the reaction [Tobacco Smoke Pollution results in increased expression of SLC35D2 mRNA] (PMID 33146789)
- Acetylcysteine inhibits the reaction [elesclomol results in increased expression of SLC7A11 mRNA] (PMID 18723479)
- Acetylcysteine inhibits the reaction [[Cadmium Chloride co-treated with sodium arsenite] results in increased expression of SMAD2 mRNA] (PMID 29408318)
- Acetylcysteine inhibits the reaction [TGFB1 protein results in increased phosphorylation of SMAD2 protein] (PMID 30317545)
- Acetylcysteine inhibits the reaction [Water Pollutants, Chemical results in increased expression of SMAD2 mRNA] (PMID 29408318)
- [Acetylcysteine co-treated with Cadmium Chloride co-treated with sodium arsenite] results in decreased expression of SMAD3 mRNA (PMID 29408318)
- [Acetylcysteine co-treated with Cadmium] results in decreased expression of SMAD3 mRNA (PMID 29408318)
- [Acetylcysteine co-treated with Water Pollutants, Chemical] results in decreased expression of SMAD3 mRNA (PMID 29408318)
- Acetylcysteine inhibits the reaction [[Cadmium Chloride results in increased abundance of Cadmium] which results in increased phosphorylation of SMAD3 protein] (PMID 34687772)
- Acetylcysteine inhibits the reaction [TGFB1 protein results in increased phosphorylation of SMAD3 protein] (PMID 21131394, 30317545, 39197814)
- Acetylcysteine inhibits the reaction [Resveratrol results in increased phosphorylation of SMC1A protein] (PMID 24933654)
- Acetylcysteine inhibits the reaction [3,4,5,3',4'-pentachlorobiphenyl results in increased expression of SNAI1 mRNA] (PMID 28284859)
- Acetylcysteine inhibits the reaction [Aldosterone results in increased expression of SNAI1 mRNA] (PMID 17596522)
- Acetylcysteine inhibits the reaction [benz(a)anthracene results in increased expression of SNAI1 mRNA] (PMID 21635667)
- Acetylcysteine inhibits the reaction [benzo(k)fluoranthene results in increased expression of SNAI1 mRNA] (PMID 21635667)
- Acetylcysteine inhibits the reaction [[Cadmium Chloride results in increased abundance of Cadmium] which results in increased expression of SNAI1 protein] (PMID 34687772)
- Acetylcysteine inhibits the reaction [di-n-propyldithiocarbamate results in decreased expression of SNAI1 protein] (PMID 32687844)
- Acetylcysteine inhibits the reaction [indeno(1,2,3-cd)pyrene results in increased expression of SNAI1 mRNA] (PMID 21635667)
- Acetylcysteine inhibits the reaction [propiconazole results in increased expression of SNAI1 protein] (PMID 34170130)
- Acetylcysteine inhibits the reaction [di-n-propyldithiocarbamate results in decreased expression of SNAI2 protein] (PMID 32687844)
- Acetylcysteine inhibits the reaction [1,2,3,4-tetrahydro-1-(phenylmethyl)isoquinoline results in increased expression of SNCA protein] (PMID 15114628)
- Acetylcysteine inhibits the reaction [1,12-benzoperylene results in increased expression of SOD1 mRNA] (PMID 39701484)
- Acetylcysteine inhibits the reaction [1,12-benzoperylene results in increased expression of SOD1 protein] (PMID 39701484)
- Acetylcysteine inhibits the reaction [1-Methyl-4-phenylpyridinium results in decreased activity of SOD1 protein] (PMID 35810264)
- Acetylcysteine inhibits the reaction [Antimony results in decreased expression of SOD1 protein] (PMID 38097005)
- Acetylcysteine inhibits the reaction [bisphenol A results in decreased expression of SOD1 protein] (PMID 37944787)
- Acetylcysteine inhibits the reaction [bisphenol A results in increased expression of SOD1 mRNA] (PMID 32023790)
- Acetylcysteine inhibits the reaction [bisphenol S results in decreased expression of SOD1 protein] (PMID 37944787)
- Acetylcysteine inhibits the reaction [Glucose deficiency results in increased degradation of SOD1 protein] (PMID 17309078)
- Acetylcysteine inhibits the reaction [[Hydrogen Peroxide co-treated with Nitroprusside] results in decreased expression of SOD1 protein] (PMID 20674559)
- Acetylcysteine inhibits the reaction [manumycin results in decreased expression of SOD1] (PMID 19409983)
- Acetylcysteine inhibits the reaction [Polystyrenes analog results in increased expression of SOD1 protein] (PMID 37084995)
- Acetylcysteine inhibits the reaction [Rotenone results in increased expression of SOD1 mRNA] (PMID 32092105)
- Acetylcysteine inhibits the reaction [Rotenone results in increased expression of SOD1 protein] (PMID 32092105)
- Acetylcysteine inhibits the reaction [[Vehicle Emissions results in increased abundance of Particulate Matter] which results in increased expression of SOD1 protein] (PMID 28013216)
- Acetylcysteine promotes the reaction [Eugenol results in decreased expression of SOD1 mRNA] (PMID 16101137)
- Acetylcysteine affects the reaction [SOD2 protein results in decreased susceptibility to Doxorubicin] (PMID 18594523)
- Acetylcysteine affects the reaction [SOD2 protein results in decreased susceptibility to Paclitaxel] (PMID 18594523)
- [Acetylcysteine co-treated with TNF protein] results in increased expression of SOD2 protein (PMID 7476933)
- Acetylcysteine inhibits the reaction [Antimycin A results in increased expression of SOD2 mRNA] (PMID 35430258)
- Acetylcysteine inhibits the reaction [Arachidonic Acid results in increased expression of SOD2 mRNA] (PMID 12031898)
- Acetylcysteine inhibits the reaction [Arachidonic Acid results in increased expression of SOD2 protein] (PMID 12031898)
- Acetylcysteine inhibits the reaction [bisphenol A results in increased expression of SOD2 mRNA] (PMID 32023790)
- Acetylcysteine inhibits the reaction [Glucose deficiency affects the folding of SOD2 protein] (PMID 17309078)
- Acetylcysteine inhibits the reaction [[Hydrogen Peroxide co-treated with Nitroprusside] results in increased expression of SOD2 protein] (PMID 20674559)
- Acetylcysteine inhibits the reaction [Hydrogen Peroxide results in increased expression of SOD2 mRNA] (PMID 8760145, 9535218)
- Acetylcysteine inhibits the reaction [Hydrogen Peroxide results in increased expression of SOD2 protein] (PMID 9535218)
- Acetylcysteine inhibits the reaction [linsidomine results in increased expression of SOD2 mRNA] (PMID 9741582)
- Acetylcysteine inhibits the reaction [N-acetylsphingosine results in increased expression of SOD2 mRNA] (PMID 9535218)
- Acetylcysteine inhibits the reaction [N-acetylsphingosine results in increased expression of SOD2 protein] (PMID 9535218)
- Acetylcysteine inhibits the reaction [Norepinephrine results in increased expression of SOD2 mRNA] (PMID 23114885)
- Acetylcysteine inhibits the reaction [Peroxynitrous Acid results in increased expression of SOD2 mRNA] (PMID 9741582)
- Acetylcysteine inhibits the reaction [Rotenone results in increased expression of and results in increased activity of SOD2 protein] (PMID 15904944)
- Acetylcysteine inhibits the reaction [Rotenone results in increased expression of SOD2 mRNA] (PMID 32092105)
- Acetylcysteine inhibits the reaction [Rotenone results in increased expression of SOD2 protein] (PMID 32092105)
- Acetylcysteine inhibits the reaction [SOD2 protein affects the expression of TMPRSS2 mRNA] (PMID 18829485)
- Acetylcysteine inhibits the reaction [SOD2 protein affects the expression of VEGFA mRNA] (PMID 18829485)
- Acetylcysteine inhibits the reaction [TGFB1 protein results in decreased expression of SOD2 mRNA] (PMID 21131394)
- Acetylcysteine inhibits the reaction [TNF protein results in increased expression of SOD2] (PMID 11264281)
- Acetylcysteine inhibits the reaction [TNF protein results in increased expression of SOD2 mRNA] (PMID 8760145, 9535218)
- Acetylcysteine inhibits the reaction [TNF protein results in increased expression of SOD2 protein] (PMID 9535218)
- Acetylcysteine promotes the reaction [Eugenol results in decreased expression of SOD2 mRNA] (PMID 16101137)
- Acetylcysteine promotes the reaction [TNF protein results in increased expression of SOD2 mRNA] (PMID 7476933)
- [Acetylcysteine results in decreased abundance of Reactive Oxygen Species] which results in decreased expression of SOD2 mRNA (PMID 22429591)
- TNF protein promotes the reaction [Acetylcysteine results in increased expression of SOD2 mRNA] (PMID 7476933)
- Acetylcysteine inhibits the reaction [Camptothecin results in increased expression of SP1 mRNA] (PMID 30851366)
- Acetylcysteine inhibits the reaction [Hydrogen Peroxide results in decreased expression of SP1 protein] (PMID 33360347)
- Acetylcysteine inhibits the reaction [sodium arsenite results in decreased expression of SP1 protein] (PMID 33360347)
- Acetylcysteine inhibits the reaction [Sodium Selenite results in decreased expression of SP1 protein] (PMID 16928829)
- Acetylcysteine inhibits the reaction [3-phenoxybenzoic acid inhibits the reaction [Tretinoin results in increased expression of SPI1 mRNA]] (PMID 29945211)
- Acetylcysteine inhibits the reaction [cypermethrin inhibits the reaction [Tretinoin results in increased expression of SPI1 mRNA]] (PMID 29945211)
- Acetylcysteine affects the reaction [sodium arsenite affects the expression of SQSTM1 protein] (PMID 34861471)
- Acetylcysteine inhibits the reaction [4-hydroxy-2-nonenal results in increased expression of SQSTM1 mRNA] (PMID 35550146)
- Acetylcysteine inhibits the reaction [Acrolein results in decreased expression of SQSTM1 protein] (PMID 30205151)
- Acetylcysteine inhibits the reaction [alpha-pyrrolidinononanophenone results in decreased expression of SQSTM1 protein] (PMID 28578026)
- Acetylcysteine inhibits the reaction [aumolertinib results in decreased expression of SQSTM1 protein] (PMID 34219533)
- Acetylcysteine inhibits the reaction [brazilin results in decreased expression of SQSTM1 protein] (PMID 28063998)
- Acetylcysteine inhibits the reaction [cucurbitacin E results in increased expression of SQSTM1 protein] (PMID 27106530)
- Acetylcysteine inhibits the reaction [di-2-pyridylketone-4,4-dimethyl-3-thiosemicarbazone results in increased expression of SQSTM1 protein] (PMID 25301941)
- Acetylcysteine inhibits the reaction [Doxorubicin results in decreased expression of SQSTM1 protein] (PMID 31563593)
- Acetylcysteine inhibits the reaction [Doxorubicin results in increased degradation of SQSTM1 protein] (PMID 22927544)
- Acetylcysteine inhibits the reaction [ovatodiolide results in increased expression of SQSTM1 protein] (PMID 38000454)
- Acetylcysteine inhibits the reaction [Patulin results in decreased expression of SQSTM1 protein] (PMID 29604266)
- Acetylcysteine inhibits the reaction [Potassium Iodide results in increased expression of SQSTM1 mRNA] (PMID 29923297)
- Acetylcysteine inhibits the reaction [Potassium Iodide results in increased expression of SQSTM1 protein] (PMID 29923297)
- Acetylcysteine inhibits the reaction [TRIM44 protein promotes the reaction [SQSTM1 protein binds to SQSTM1 protein]] (PMID 39152142)
- Acetylcysteine inhibits the reaction [tri-o-cresyl phosphate results in increased expression of SQSTM1 protein] (PMID 33617914)
- Acetylcysteine inhibits the reaction [[Vehicle Emissions results in increased abundance of Particulate Matter] which results in increased expression of SQSTM1 mRNA] (PMID 32525552)
- [Chloroquine co-treated with Acetylcysteine] results in increased expression of SQSTM1 mRNA (PMID 39701484)
- Acetylcysteine inhibits the reaction [Arsenic Trioxide results in increased phosphorylation of SRC protein] (PMID 21777978)
- Acetylcysteine inhibits the reaction [Silicon Dioxide results in increased phosphorylation of SRC protein] (PMID 29894800)
- Acetylcysteine inhibits the reaction [thymoquinone results in decreased phosphorylation of SRC protein] (PMID 31433961)
- Acetylcysteine inhibits the reaction [anacetrapib results in increased expression of STAR mRNA] (PMID 25617244)
- Acetylcysteine inhibits the reaction [dalcetrapib results in increased expression of STAR mRNA] (PMID 25617244)
- Acetylcysteine inhibits the reaction [torcetrapib results in increased expression of STAR mRNA] (PMID 25617244)
- Acetylcysteine inhibits the reaction [Aluminum Chloride results in increased phosphorylation of STAT1 protein] (PMID 36154299)
- Acetylcysteine inhibits the reaction [nickel sulfate results in increased phosphorylation of STAT1 protein] (PMID 20525893)
- Acetylcysteine inhibits the reaction [Ozone results in increased phosphorylation of STAT1 protein] (PMID 19061877)
- Acetylcysteine inhibits the reaction [1,2,5,8-tetrahydroxy anthraquinone results in decreased phosphorylation of STAT3 protein] (PMID 33030807)
- Acetylcysteine inhibits the reaction [1,4-naphthoquinone analog results in decreased phosphorylation of STAT3 protein] (PMID 30871965)
- Acetylcysteine inhibits the reaction [2'-(4-chlorophenyl)-3-(4-chlorophenylidene)-5,10-dimethyl-12-methylene-decahydro-1,2-(1',3'-dioxocyclopenta(c))azuleno(4,5-b)furan-4,11-dione results in decreased phosphorylation of STAT3 protein] (PMID 21741372)
- Acetylcysteine inhibits the reaction [27-hydroxycholesterol results in increased phosphorylation of STAT3 protein] (PMID 27856279)
- Acetylcysteine inhibits the reaction [3,4,5,3',4'-pentachlorobiphenyl results in increased expression of STAT3 protein] (PMID 28284859)
- Acetylcysteine inhibits the reaction [3,4,5,3',4'-pentachlorobiphenyl results in increased expression of STAT3 protein modified form] (PMID 28284859)
- Acetylcysteine inhibits the reaction [Arsenic analog results in increased phosphorylation of STAT3 protein] (PMID 24582688)
- Acetylcysteine inhibits the reaction [DDT results in increased phosphorylation of and results in increased expression of STAT3 protein] (PMID 24820114)
- Acetylcysteine inhibits the reaction [manumycin results in decreased phosphorylation of STAT3 protein] (PMID 19409983)
- Acetylcysteine inhibits the reaction [Particulate Matter results in increased phosphorylation of STAT3 protein] (PMID 29329563)
- Acetylcysteine inhibits the reaction [Silicon Dioxide results in increased phosphorylation of and results in increased activity of STAT3 protein] (PMID 29894800)
- Acetylcysteine inhibits the reaction [thymoquinone results in decreased phosphorylation of and results in decreased activity of STAT3 protein] (PMID 31433961)
- Acetylcysteine inhibits the reaction [thymoquinone results in decreased phosphorylation of STAT3 protein] (PMID 34627931)
- Acetylcysteine inhibits the reaction [TNF protein results in increased phosphorylation of STAT3 protein] (PMID 17666914)
- Acetylcysteine inhibits the reaction [Acetaminophen results in increased expression of SUMO1 mRNA] (PMID 33971260)
- Acetylcysteine inhibits the reaction [Particulate Matter results in decreased expression of SYN1 mRNA] (PMID 28153600)
- Acetylcysteine inhibits the reaction [Particulate Matter results in decreased expression of SYN1 protein] (PMID 27624276)
- Acetylcysteine inhibits the reaction [Camptothecin results in increased expression of TERT protein] (PMID 30851366)
- Acetylcysteine inhibits the reaction [manumycin results in decreased expression of TERT protein] (PMID 19409983)
- Acetylcysteine inhibits the reaction [Particulate Matter results in increased expression of TET1 mRNA] (PMID 28153600)
- Acetylcysteine inhibits the reaction [[Vehicle Emissions results in increased abundance of Particulate Matter] which results in increased expression of TET1 protein] (PMID 31551408)
- Acetylcysteine inhibits the reaction [dorsomorphin results in decreased expression of TET2 protein] (PMID 31900833)
- Acetylcysteine inhibits the reaction [2-chloroethyl ethyl sulfide results in decreased expression of TFAM mRNA] (PMID 32142722)
- Acetylcysteine inhibits the reaction [dimethoxyethyl phthalate results in decreased expression of TFAM protein] (PMID 34214916)
- Acetylcysteine inhibits the reaction [Glycochenodeoxycholic Acid results in decreased expression of TFE3 mRNA] (PMID 32439580)
- Acetylcysteine inhibits the reaction [sodium arsenite results in decreased phosphorylation of and affects the localization of TFE3 protein] (PMID 29945972)
- Acetylcysteine inhibits the reaction [1,12-benzoperylene results in increased expression of TFEB mRNA] (PMID 39701484)
- Acetylcysteine inhibits the reaction [4-hydroxy-2-nonenal affects the localization of TFEB protein] (PMID 35550146)
- Acetylcysteine inhibits the reaction [Arsenic Trioxide affects the localization of TFEB protein] (PMID 29307831)
- Acetylcysteine inhibits the reaction [Arsenic Trioxide results in increased expression of TFEB mRNA] (PMID 29307831)
- Acetylcysteine inhibits the reaction [sodium arsenite results in decreased phosphorylation of TFEB protein] (PMID 29945972)
- Acetylcysteine inhibits the reaction [4-cresol sulfate results in increased expression of and results in increased secretion of TGFB1 protein] (PMID 23325087)
- Acetylcysteine inhibits the reaction [Cadmium Chloride results in increased secretion of TGFB1 protein] (PMID 26138014)
- Acetylcysteine inhibits the reaction [TGFB1 protein results in increased abundance of Reactive Oxygen Species] (PMID 30543783)
- Acetylcysteine inhibits the reaction [TGFB1 protein results in increased expression of VEGFA protein] (PMID 16757516)
- Acetylcysteine inhibits the reaction [Ethylmercury Compounds results in increased expression of TGFB1I1 mRNA] (PMID 27511942)
- [Acetylcysteine co-treated with Cadmium] results in decreased expression of TGFB3 mRNA (PMID 29408318)
- Acetylcysteine inhibits the reaction [[Cadmium Chloride co-treated with sodium arsenite] results in increased expression of and results in increased secretion of TGFB3 protein] (PMID 29408318)
- Acetylcysteine inhibits the reaction [[Cadmium Chloride co-treated with sodium arsenite] results in increased expression of TGFB3 mRNA] (PMID 29408318)
- Acetylcysteine inhibits the reaction [Cadmium results in increased expression of and results in increased secretion of TGFB3 protein] (PMID 29408318)
- Acetylcysteine inhibits the reaction [Water Pollutants, Chemical results in increased expression of and results in increased secretion of TGFB3 protein] (PMID 29408318)
- Acetylcysteine inhibits the reaction [Water Pollutants, Chemical results in increased expression of TGFB3 mRNA] (PMID 29408318)
- [Acetylcysteine co-treated with Cadmium] results in decreased expression of TGFBR1 mRNA (PMID 29408318)
- Acetylcysteine inhibits the reaction [[Cadmium Chloride co-treated with sodium arsenite] results in increased expression of TGFBR1 mRNA] (PMID 29408318)
- Acetylcysteine inhibits the reaction [Water Pollutants, Chemical results in increased expression of TGFBR1 mRNA] (PMID 29408318)
- Acetylcysteine inhibits the reaction [THPO protein results in increased abundance of Reactive Oxygen Species] (PMID 20523355)
- Acetylcysteine inhibits the reaction [[mono-(2-ethylhexyl)phthalate co-treated with Carbonyl Cyanide m-Chlorophenyl Hydrazone] results in increased degradation of TIMM23 protein] (PMID 33161305)
- Acetylcysteine inhibits the reaction [Arsenic Trioxide results in decreased expression of TIMP1 protein] (PMID 36400307)
- [Acetylcysteine co-treated with ginsenoside Rg3] inhibits the reaction [Glucose results in decreased expression of TJP1 protein] (PMID 39579577)
- Acetylcysteine inhibits the reaction [Glucose results in decreased expression of TJP1 protein] (PMID 39579577)
- Acetylcysteine inhibits the reaction [Particulate Matter results in decreased expression of TJP1 protein] (PMID 29235125, 32687961)
- Acetylcysteine inhibits the reaction [Acrolein promotes the reaction [Lipopolysaccharides results in increased expression of TLR4 protein]] (PMID 36055550)
- Acetylcysteine inhibits the reaction [Acrolein results in increased expression of TLR4 protein] (PMID 36055550)
- [Chloroquine co-treated with Acetylcysteine] results in decreased expression of TMEM41B mRNA (PMID 39701484)
- Acetylcysteine inhibits the reaction [2,3,5-trichloro-6-phenyl-(1,4)benzoquinone results in increased expression of TNF protein] (PMID 35349355)
- Acetylcysteine inhibits the reaction [2,4-decadienal results in increased expression of and results in increased secretion of TNF protein] (PMID 16014734)
- Acetylcysteine inhibits the reaction [Acetaminophen results in increased expression of TNF mRNA] (PMID 26801986)
- Acetylcysteine inhibits the reaction [Acrolein promotes the reaction [Lipopolysaccharides results in increased expression of TNF mRNA]] (PMID 36055550)
- Acetylcysteine inhibits the reaction [Acrolein results in increased expression of TNF mRNA] (PMID 36055550)
- Acetylcysteine inhibits the reaction [Buthionine Sulfoximine results in increased secretion of TNF protein] (PMID 18755394)
- Acetylcysteine inhibits the reaction [butylphen results in increased expression of TNF protein] (PMID 28836394)
- Acetylcysteine inhibits the reaction [Chlorpyrifos results in increased expression of TNF protein] (PMID 24793810)
- Acetylcysteine inhibits the reaction [Dimethyl Fumarate inhibits the reaction [TNF protein results in increased expression of TNF mRNA]] (PMID 26683377, 26683377)
- Acetylcysteine inhibits the reaction [hydroquinone results in increased expression of TNF protein] (PMID 28836394)
- Acetylcysteine inhibits the reaction [Lipopolysaccharides promotes the reaction [Acrolein results in increased expression of TNF mRNA]] (PMID 36055550)
- Acetylcysteine inhibits the reaction [Lipopolysaccharides results in increased expression of TNF mRNA] (PMID 21424515, 9721806)
- Acetylcysteine inhibits the reaction [Lipopolysaccharides results in increased expression of TNF protein] (PMID 9721806)
- Acetylcysteine inhibits the reaction [[manganese chloride results in increased abundance of Manganese] which results in increased secretion of TNF protein] (PMID 34310962)
- Acetylcysteine inhibits the reaction [Mimosine results in decreased activity of TNF protein] (PMID 15550384)
- Acetylcysteine inhibits the reaction [Particulate Matter results in increased expression of TNF mRNA] (PMID 24224404, 29753051, 32687961)
- Acetylcysteine inhibits the reaction [Particulate Matter results in increased expression of TNF protein] (PMID 24224404)
- Acetylcysteine inhibits the reaction [Particulate Matter results in increased secretion of TNF protein] (PMID 32620109)
- Acetylcysteine inhibits the reaction [sodium arsenite results in increased expression of TNF mRNA] (PMID 24570342)
- Acetylcysteine inhibits the reaction [sodium arsenite results in increased expression of TNF protein] (PMID 24961358)
- Acetylcysteine inhibits the reaction [tert-Butylhydroperoxide results in increased secretion of TNF protein] (PMID 29111459)
- Acetylcysteine inhibits the reaction [TNF protein results in decreased abundance of Glutathione] (PMID 9535218)
- Acetylcysteine inhibits the reaction [TNF protein results in increased abundance of Hydrogen Peroxide] (PMID 19608869)
- Acetylcysteine inhibits the reaction [TNF protein results in increased abundance of Reactive Oxygen Species] (PMID 15161907, 23940760)
- Acetylcysteine inhibits the reaction [TNF protein results in increased abundance of Superoxides] (PMID 19608869)
- Acetylcysteine inhibits the reaction [TNF protein results in increased expression of TP53 mRNA] (PMID 9535218)
- Acetylcysteine inhibits the reaction [TNF protein results in increased expression of TP53 protein] (PMID 9535218)
- Acetylcysteine inhibits the reaction [TNF protein results in increased expression of VCAM1 protein] (PMID 12615669)
- Acetylcysteine inhibits the reaction [TNF results in increased abundance of Malondialdehyde] (PMID 17026986)
- Acetylcysteine inhibits the reaction [TNF results in increased abundance of Nitric Oxide] (PMID 17026986)
- Acetylcysteine inhibits the reaction [Vehicle Emissions results in increased expression of TNF mRNA] (PMID 24224404)
- Acetylcysteine inhibits the reaction [Vehicle Emissions results in increased expression of TNF protein] (PMID 24224404)
- Acetylcysteine inhibits the reaction [2'-(4-chlorophenyl)-3-(4-chlorophenylidene)-5,10-dimethyl-12-methylene-decahydro-1,2-(1',3'-dioxocyclopenta(c))azuleno(4,5-b)furan-4,11-dione results in increased expression of TNFRSF10A protein] (PMID 21741372)
- Acetylcysteine inhibits the reaction [ilimaquinone results in increased expression of TNFRSF10A mRNA] (PMID 24930757)
- Acetylcysteine inhibits the reaction [pendulone results in increased expression of TNFRSF10A protein] (PMID 35288263)
- Acetylcysteine inhibits the reaction [2'-(4-chlorophenyl)-3-(4-chlorophenylidene)-5,10-dimethyl-12-methylene-decahydro-1,2-(1',3'-dioxocyclopenta(c))azuleno(4,5-b)furan-4,11-dione results in increased expression of TNFRSF10B protein] (PMID 21741372)
- Acetylcysteine inhibits the reaction [CSC-3436 results in increased expression of TNFRSF10B protein] (PMID 34599545)
- Acetylcysteine inhibits the reaction [diallyl trisulfide results in increased expression of TNFRSF10B protein] (PMID 28571773)
- Acetylcysteine inhibits the reaction [ilimaquinone results in increased expression of TNFRSF10B mRNA] (PMID 24930757)
- Acetylcysteine inhibits the reaction [isoalantolactone results in increased expression of TNFRSF10B protein] (PMID 29800641)
- Acetylcysteine inhibits the reaction [Quercetin results in increased expression of TNFRSF10B protein] (PMID 24612139)
- Acetylcysteine inhibits the reaction [sodium arsenite results in increased expression of TNFRSF10B protein] (PMID 32506763)
- Acetylcysteine inhibits the reaction [Ursodeoxycholic Acid results in increased expression of TNFRSF10B] (PMID 21362627)
- Acetylcysteine inhibits the reaction [2'-(4-chlorophenyl)-3-(4-chlorophenylidene)-5,10-dimethyl-12-methylene-decahydro-1,2-(1',3'-dioxocyclopenta(c))azuleno(4,5-b)furan-4,11-dione results in decreased expression of TNFRSF1A protein] (PMID 21741372)
